# Lats2 (large tumor suppressor 2)

Organism: Mus musculus
Source: PhosphoSitePlus kinase-substrate dataset
Notation: residue and position, then seven residues on each side, with modifiable residues in lower case

Substrates (3):
- Yap1 (yes-associated protein 1): S382 TyHSRDEstDsGLSM (in vivo, human kinase); S112 PQHVRAHssPAsLQL (in vivo, human kinase)
- Amot (angiomotin): S176 QGHVRSLsERLMQMs (in vivo, human kinase)
- Wwtr1 (WW domain containing transcription regulator 1): S89 AQHVRSHssPAsLQL (in vivo, human kinase)
